RAB7B (RAB7B, member RAS oncogene family)
Signalling relations curated in SPIKE. Organism: Homo sapiens.

Member of: Rab GTPases (family)
Interacts with: TRAF6 (IP) [PMID 17353931]; HLA-B (IP) [PMID 17353931]; GABARAPL2 (IP) [PMID 17353931]; IKBKE (IP) [PMID 17353931]; MPG (IP) [PMID 17353931]; ATG5 (IP) [PMID 17353931]; PRKAB1 (IP) [PMID 17353931]